AKAP6 (A kinase (PRKA) anchor protein 6)
Signalling relations curated in SPIKE. Organism: Homo sapiens.

- Interacts with: PIK3R1 [PMID 17474147]; ABL1 [PMID 17474147]; GRB2 [PMID 17474147]; SLK [PMID 17474147]; SRC [PMID 17474147]; FYN [PMID 17474147]; DTNBP1 (Y2H) [PMID 17043677, 17145710]; MTTP [PMID 17474147]; NCK1 [PMID 17474147]; AHSA1 [PMID 17474147]; NCOA1 [PMID 17474147]; CRK [PMID 17474147]